# F420H2 dehydrogenase subunit J
KEGG ortholog K22165
Symbol: fpoJ
EC: 1.5.98.3

## Functional classification
* KEGG Orthology (KO) > Not Included in Pathway or Brite > Unclassified: metabolism > Enzymes with EC numbers
* Enzymes > 1. Oxidoreductases > 1.5  Acting on the CH-NH group of donors > 1.5.98  With other, known, physiological acceptors > 1.5.98.3  coenzyme F420:methanophenazine dehydrogenase

## Cross-references
* COG: COG0839
* TC: 3.D.9.1

## References
* Baumer S et al. The F420H2 dehydrogenase from Methanosarcina mazei is a Redox-driven proton pump closely related to NADH dehydrogenases. J Biol Chem 275:17968-73 (2000) PMID:10751389
